Curated chemical-gene interactions, Comparative Toxicogenomics Database
Organism: Rattus norvegicus

Effects on cell and tissue processes:
- the compound inhibits the reaction [EDN1 protein results in increased positive regulation of systemic arterial blood pressure], in Cardiovascular System (PMID 10669576)

Compound: 1H-Indene-2-carboxylic acid, 1-(1,3-benzodioxol-5-yl)-3-(2- (carboxymethoxy)-4-methoxyphenyl)-2,3-dihydro-5-propoxy-, (1S,2R,3S)- (MeSH C087551)
